Engineering of Saccharomyces cerevisiae for the accumulation of high amounts of triacylglycerol
Engineering of Saccharomyces cerevisiae for the accumulation of high amounts of triacylglycerol. Simon Arhar, et al. Microb Cell Fact. 2021;20:147. PMC8314538, F2

Metabolic pathway of TAG synthesis from glucose. Reactions that were investigated in this study and had a positive effect on TAG accumulation are colored. Pathway reactions that were upregulated are shown in green. For Ckb1p, which is not encoding a metabolic enzyme, we assume a repressing effect on the activities of Sct1p and possibly Pah1p through phosphorylation, in the case of Pah1p antagonistic to the Nem1p/Spo7p phosphatase complex (see main text). Competing pathways, which were partially blocked, are depicted in red. The mutated variant of Acc1p, together with an overexpression of DGA1 and the deletion of CKB1, GSY2, ARE2 and TGL3 (framed reactions) resulted in a strain with 65% TAG content. Dashed lines several reactions, straight lines single reactions, G3P glucose-3-phosphate, FFA free fatty acids, DAG diacylglycerol

Candidate Homo sapiens genes, from OCR of the figure and alias matching: GPT2, ACACA, BCL2A1, TMED7, LINC01194, VPS52, CSTA, CSNK2B, CCL14, ACTA1, TPM3
